Organism: Saccharomyces cerevisiae S288C
Source: Saccharomyces Genome Database

Targets (137):
- ACS1 (YAL054C), acetate--CoA ligase 1: chromatin immunoprecipitation-chip, cellular response to heat
- YBL055C, 3'-5'-exodeoxyribonuclease: chromatin immunoprecipitation-chip, cellular response to heat
- SEA4 (YBL104C), Sea4p: chromatin immunoprecipitation-chip, cellular response to heat
- RCR1 (YBR005W), Rcr1p: chromatin immunoprecipitation-chip, cellular response to heat
- RKM3 (YBR030W), protein-lysine N-methyltransferase: chromatin immunoprecipitation-chip, cellular response to heat
- CSG2 (YBR036C), mannosylinositol phosphorylceramide synthase regulatory subunit: chromatin immunoprecipitation-chip, cellular response to heat
- ECM2 (YBR065C), Pre-mRNA-splicing factor ECM2: chromatin immunoprecipitation-chip, cellular response to heat
- RPS6B (YBR181C), 40S ribosomal protein eS6 RPS6B: chromatin immunoprecipitation-chip, cellular response to heat
- ROT2 (YBR229C), glucan 1,3-alpha-glucosidase ROT2: chromatin immunoprecipitation-chip, cellular response to heat
- AAG1 (YBR238C), TORC1-signaling effector AAG1: chromatin immunoprecipitation-chip, cellular response to heat
- TYC1 (YBR296C-A), Tyc1p: chromatin immunoprecipitation-chip, cellular response to heat
- SOL2 (YCR073W-A), Sol2p: chromatin immunoprecipitation-chip, cellular response to heat
- RTK1 (YDL025C), putative serine/threonine protein kinase RTK1: chromatin immunoprecipitation-chip, cellular response to heat
- SHR3 (YDL212W), Shr3p: chromatin immunoprecipitation-chip, cellular response to heat
- IPT1 (YDR072C), inositolphosphotransferase: chromatin immunoprecipitation-chip, cellular response to heat
- TVP23 (YDR084C), Tvp23p: chromatin immunoprecipitation-chip, cellular response to heat
- HSP42 (YDR171W), heat shock protein HSP42: chromatin immunoprecipitation-chip, cellular response to heat
- HMO1 (YDR174W), Hmo1p: chromatin immunoprecipitation-chip, cellular response to heat
- MHR1 (YDR296W), mitochondrial 54S ribosomal protein mL67 MHR1: chromatin immunoprecipitation-chip, cellular response to heat
- MRPS28 (YDR337W), mitochondrial 37S ribosomal protein uS15m MRPS28: chromatin immunoprecipitation-chip, cellular response to heat
- LSM6 (YDR378C), U4/U6-U5 snRNP complex subunit LSM6: chromatin immunoprecipitation-chip, cellular response to heat
- RGA2 (YDR379W), GTPase-activating protein RGA2: chromatin immunoprecipitation-chip, cellular response to heat
- ATO3 (YDR384C), putative ammonium permease ATO3: chromatin immunoprecipitation-chip, cellular response to heat
- EFT2 (YDR385W), elongation factor 2: chromatin immunoprecipitation-chip, cellular response to heat
- YHP1 (YDR451C), Yhp1p: chromatin immunoprecipitation-chip, cellular response to heat
- SNA2 (YDR525W-A), Sna2p: chromatin immunoprecipitation-chip, cellular response to heat
- PMP2 (YEL017C-A), proteolipid ATPase: chromatin immunoprecipitation-chip, cellular response to heat
- DLD3 (YEL071W), D-lactate dehydrogenase: chromatin immunoprecipitation-chip, cellular response to heat
- SMB1 (YER029C), mRNA splicing protein SMB1: microarray RNA expression level
- IES5 (YER092W), Ies5p: chromatin immunoprecipitation-chip, cellular response to heat
- RTT105 (YER104W), Rtt105p: chromatin immunoprecipitation-chip, cellular response to heat
- SMX2 (YFL017W-A), mRNA splicing protein SMX2: chromatin immunoprecipitation-chip, cellular response to heat
- LPD1 (YFL018C), dihydrolipoyl dehydrogenase: chromatin immunoprecipitation-chip, cellular response to heat
- IGD1 (YFR017C), Igd1p: chromatin immunoprecipitation-chip, cellular response to heat
- CDC20 (YGL116W), ubiquitin-protein transferase activating protein CDC20: chromatin immunoprecipitation-chip, cellular response to heat
- YGR035C, uncharacterized protein: chromatin immunoprecipitation-chip, cellular response to heat
- GPC1 (YGR149W), glycerophosphocholine acyltransferase: chromatin immunoprecipitation-chip, cellular response to heat
- XKS1 (YGR194C), xylulokinase: chromatin immunoprecipitation-chip, cellular response to heat
- RPS0A (YGR214W), 40S ribosomal protein uS2 RPS0A: chromatin immunoprecipitation-chip, cellular response to heat
- HSV2 (YGR223C), phosphatidylinositol-3,5-bisphosphate binding protein HSV2: chromatin immunoprecipitation-chip, cellular response to heat
- AZR1 (YGR224W), azole transporter: chromatin immunoprecipitation-chip, cellular response to heat
- NOP19 (YGR251W), Nop19p: chromatin immunoprecipitation-chip, cellular response to heat
- RNH70 (YGR276C), Rnh70p: chromatin immunoprecipitation-chip, cellular response to heat
- DMA1 (YHR115C), ubiquitin-conjugating protein DMA1: chromatin immunoprecipitation-chip, cellular response to heat
- SET1 (YHR119W), histone methyltransferase SET1: chromatin immunoprecipitation-chip, cellular response to heat
- NDT80 (YHR124W), transcription factor NDT80: chromatin immunoprecipitation-chip, cellular response to heat
- SPO16 (YHR153C), Spo16p: chromatin immunoprecipitation-chip, cellular response to heat
- BET1 (YIL004C), Bet1p: chromatin immunoprecipitation-chip, cellular response to heat
- PDR11 (YIL013C), ATP-binding cassette multidrug transporter PDR11: chromatin immunoprecipitation-chip, cellular response to heat
- RPL34B (YIL052C), 60S ribosomal protein eL34 RPL34B: chromatin immunoprecipitation-chip, cellular response to heat
- SPO22 (YIL073C), Spo22p: chromatin immunoprecipitation-chip, cellular response to heat
- SEC24 (YIL109C), COPII subunit SEC24: chromatin immunoprecipitation-chip, cellular response to heat
- HIS5 (YIL116W), histidinol-phosphate transaminase: chromatin immunoprecipitation-chip, cellular response to heat
- SSL2 (YIL143C), TFIIH/NER complex ATPase/helicase subunit SSL2: chromatin immunoprecipitation-chip, cellular response to heat
- SGN1 (YIR001C), Sgn1p: chromatin immunoprecipitation-chip, cellular response to heat
- YIR016W, uncharacterized protein: chromatin immunoprecipitation-chip, cellular response to heat
- BBC1 (YJL020C), Bbc1p: chromatin immunoprecipitation-chip, cellular response to heat
- TAD2 (YJL035C), tRNA(adenine34) deaminase: chromatin immunoprecipitation-chip, cellular response to heat
- VPS35 (YJL154C), retromer subunit VPS35: chromatin immunoprecipitation-chip, cellular response to heat
- ATG27 (YJL178C), Atg27p: chromatin immunoprecipitation-chip, cellular response to heat
- TDH2 (YJR009C), glyceraldehyde-3-phosphate dehydrogenase (phosphorylating) TDH2: chromatin immunoprecipitation-chip, cellular response to heat
- CAL4 (YJR011C), Cal4p: chromatin immunoprecipitation-chip, cellular response to heat
- CDC11 (YJR076C), septin CDC11: chromatin immunoprecipitation-chip, cellular response to heat
- MIR1 (YJR077C), Mir1p: chromatin immunoprecipitation-chip, cellular response to heat
- TMH11 (YJR085C), Tmh11p: chromatin immunoprecipitation-chip, cellular response to heat
- DAN1 (YJR150C), Dan1p: chromatin immunoprecipitation-chip, cellular response to heat
- BYE1 (YKL005C), Bye1p: chromatin immunoprecipitation-chip, cellular response to heat
- ATP7 (YKL016C), F1F0 ATP synthase subunit d: chromatin immunoprecipitation-chip, cellular response to heat
- PAN3 (YKL025C), PAN-complex poly(A)-binding subunit PAN3: chromatin immunoprecipitation-chip, cellular response to heat
- PRI2 (YKL045W), DNA primase subunit PRI2: chromatin immunoprecipitation-chip, cellular response to heat
- CWP1 (YKL096W), Cwp1p: microarray RNA expression level
- SHB17 (YKR043C), sedoheptulose-bisphosphatase: chromatin immunoprecipitation-chip, cellular response to heat
- COX17 (YLL009C), copper metallochaperone COX17: chromatin immunoprecipitation-chip, cellular response to heat
- GIS3 (YLR094C), Gis3p: chromatin immunoprecipitation-chip, cellular response to heat
- YLR152C, uncharacterized protein: chromatin immunoprecipitation-chip, cellular response to heat
- YLR162W, uncharacterized protein: microarray RNA expression level
- MAS1 (YLR163C), mitochondrial processing peptidase: chromatin immunoprecipitation-chip, cellular response to heat
- SHH4 (YLR164W), protein SHH4: chromatin immunoprecipitation-chip, cellular response to heat
- PBA1 (YLR199C), Pba1p: chromatin immunoprecipitation-chip, cellular response to heat
- IRC20 (YLR247C), E3 ubiquitin-protein ligase IRC20: chromatin immunoprecipitation-chip, cellular response to heat
- RPS30A (YLR287C-A), 40S ribosomal protein eS30 RPS30A: chromatin immunoprecipitation-chip, cellular response to heat
- SGD1 (YLR336C), Sgd1p: chromatin immunoprecipitation-chip, cellular response to heat
- DIC1 (YLR348C), Dic1p: chromatin immunoprecipitation-chip, cellular response to heat
- RIF2 (YLR453C), Rif2p: chromatin immunoprecipitation-chip, cellular response to heat
- SUR7 (YML052W), Sur7p: chromatin immunoprecipitation-chip, cellular response to heat
- PML39 (YML107C), Pml39p: microarray RNA expression level
- VAN1 (YML115C), Van1p: chromatin immunoprecipitation-chip, cellular response to heat
- ATR1 (YML116W), borate transporter: chromatin immunoprecipitation-chip, cellular response to heat
- YMR001C-A, uncharacterized protein: chromatin immunoprecipitation-chip, cellular response to heat
- MIX17 (YMR002W), Mix17p: chromatin immunoprecipitation-chip, cellular response to heat
- MVP1 (YMR004W), Mvp1p: chromatin immunoprecipitation-chip, cellular response to heat
- TAP42 (YMR028W), Tap42p: chromatin immunoprecipitation-chip, cellular response to heat
- AAC1 (YMR056C), ADP/ATP carrier protein AAC1: chromatin immunoprecipitation-chip, cellular response to heat
- AEP1 (YMR064W), Aep1p: chromatin immunoprecipitation-chip, cellular response to heat
- TVP18 (YMR071C), Tvp18p: chromatin immunoprecipitation-chip, cellular response to heat
- ABF2 (YMR072W), DNA-binding protein ABF2: chromatin immunoprecipitation-chip, cellular response to heat
- ADH3 (YMR083W), alcohol dehydrogenase ADH3: chromatin immunoprecipitation-chip, cellular response to heat
- PSO2 (YMR137C), DNA cross-link repair protein PSO2: chromatin immunoprecipitation-chip, cellular response to heat
- VTI1 (YMR197C), v-SNARE protein VTI1: chromatin immunoprecipitation-chip, cellular response to heat
- AEP2 (YMR282C), Aep2p: chromatin immunoprecipitation-chip, cellular response to heat
- ARK1 (YNL020C), serine/threonine protein kinase ARK1: chromatin immunoprecipitation-chip, cellular response to heat
- SAM50 (YNL026W), SAM complex subunit SAM50: chromatin immunoprecipitation-chip, cellular response to heat
- HHT2 (YNL031C), histone H3: chromatin immunoprecipitation-chip, cellular response to heat
- DMA2 (YNL116W), ubiquitin-conjugating protein DMA2: chromatin immunoprecipitation-chip, cellular response to heat
- RTT106 (YNL206C), Rtt106p: chromatin immunoprecipitation-chip, cellular response to heat
- RRG9 (YNL213C), mitochondrial ribosome assembly protein RRG9: chromatin immunoprecipitation-chip, cellular response to heat
- ATG4 (YNL223W), cysteine protease ATG4: microarray RNA expression level
- LAP3 (YNL239W), bleomycin hydrolase: chromatin immunoprecipitation-chip, cellular response to heat
- NAR1 (YNL240C), iron-sulfur cluster assembly protein NAR1: chromatin immunoprecipitation-chip, cellular response to heat
- VPS75 (YNL246W), Vps75p: chromatin immunoprecipitation-chip, cellular response to heat
- PCL1 (YNL289W), Pcl1p: microarray RNA expression level
- RCF2 (YNR018W), Rcf2p: chromatin immunoprecipitation-chip, cellular response to heat
- NOG2 (YNR053C), putative GTPase NOG2: microarray RNA expression level
- CMK2 (YOL016C), calmodulin-dependent protein kinase CMK2: microarray RNA expression level
- RPL25 (YOL127W), 60S ribosomal protein uL23 RPL25: chromatin immunoprecipitation-chip, cellular response to heat
- TIR2 (YOR010C), putative GPI-anchored mannoprotein: chromatin immunoprecipitation-chip, cellular response to heat
- DDL1 (YOR022C), putative carboxylic ester hydrolase: chromatin immunoprecipitation-chip, cellular response to heat
- AHC1 (YOR023C), Ahc1p: chromatin immunoprecipitation-chip, cellular response to heat
- HST3 (YOR025W), NAD-dependent histone deacetylase HST3: chromatin immunoprecipitation-chip, cellular response to heat
- RPS7A (YOR096W), 40S ribosomal protein eS7 RPS7A: chromatin immunoprecipitation-chip, cellular response to heat
- CEX1 (YOR112W), COPI-interacting protein CEX1: chromatin immunoprecipitation-chip, cellular response to heat
- DPI34 (YOR114W), mitochondrial HMG-box protein CIM1: chromatin immunoprecipitation-chip, cellular response to heat
- AFI1 (YOR129C), Afi1p: chromatin immunoprecipitation-chip, cellular response to heat
- SFL1 (YOR140W), Sfl1p: chromatin immunoprecipitation-chip, cellular response to heat
- LIP5 (YOR196C), lipoate synthase: chromatin immunoprecipitation-chip, cellular response to heat
- ODC2 (YOR222W), mitochondrial 2-oxodicarboxylate carrier: chromatin immunoprecipitation-chip, cellular response to heat
- RPL33B (YOR234C), 60S ribosomal protein eL33 RPL33B: chromatin immunoprecipitation-chip, cellular response to heat
- SEC63 (YOR254C), protein-transporting protein SEC63: chromatin immunoprecipitation-chip, cellular response to heat
- BIL1 (YOR304C-A), Bil1p: chromatin immunoprecipitation-chip, cellular response to heat
- TEA1 (YOR337W), Tea1p: chromatin immunoprecipitation-chip, cellular response to heat
- GCR1 (YPL075W), transcription regulator GCR1: chromatin immunoprecipitation-chip, cellular response to heat
- ELP3 (YPL086C), Elongator subunit ELP3: chromatin immunoprecipitation-chip, cellular response to heat
- RPA135 (YPR010C), DNA-directed RNA polymerase I core subunit RPA135: chromatin immunoprecipitation-chip, cellular response to heat
- TEF1 (YPR080W), translation elongation factor EF-1 alpha: chromatin immunoprecipitation-chip, cellular response to heat
- RPL11A (YPR102C), 60S ribosomal protein uL5 RPL11A: chromatin immunoprecipitation-chip, cellular response to heat
- LOA1 (YPR139C), lysophosphatidic acid acyltransferase LOA1: chromatin immunoprecipitation-chip, cellular response to heat
- RPO26 (YPR187W), DNA-directed RNA polymerase core subunit RPO26: chromatin immunoprecipitation-chip, cellular response to heat

Regulator: RSF2
Regulator gene: YJR127C, Rsf2p
